Organism: Serratia proteamaculans 568
Source: RegPrecise 3
Regulator type: RNA regulatory element
Size: 1 genes in 1 operons
Method: comparative genomics reconstruction; positions are relative to the first gene's start codon

Regulated operons:
- ykkC. Element: AAACGGGACGACCTG... at -64 (score 41.2). Genes: ykkC (Spro_0415): Quaternary ammonium compound-resistance protein sugE.

Regulon: mini-ykkC regulon
Biological process: Multidrug resistance
Regulator family: RF01068
Regulog: mini-ykkC - Enterobacteriales
